Increase, Nuclear receptor E75b gene expression leads to Decrease, Fushi tarazu factor-1 gene expression
Key event relationship 1344, AOP-Wiki
Upstream event: Increase, Nuclear receptor E75b gene expression
Downstream event: Decrease, Fushi tarazu factor-1 gene expression

Part of:
- Ecdysone receptor agonism leading to mortality via suppression of Ftz-f1 (AOP 4)